SynGO synapse annotation of Slc18a3
Organism: Mus musculus
Type: Gene Ontology causal activity model
Rationale: Carroll demonstrates that vesamicol effectively reduces the amount of K+-evoked acetylcholine in brain slices (Table 1). The author isolates crude synaptic vesicle fraction P3 from mouse forebrain, and depolarizes them in high K+ containing buffer in order to deplete the fractions of acetylcholine (Ach). The vesicles are then incubated in solution containing [14C-choline] in the presence or absence of VAchT specific inhibitor vesamicol (also called AH5183). Although 34 nM vesamicol (IC50) reduced the ACh content of the P3 fraction only by 20%, higher concentrations of the inhibitor were shown to inhibit significantly the loading of the P3 vesicles with [14C-choline].. Experimental description: Intriduction: Tissue fractionation The cytoplasmic (S3) and vesicle-bound (P3) fractions (the P3 fraction contains mitochondria, membrane fragments and some non-nerve terminal occlusions in addition to vesicles) of mouse forebrain were prepared according to previously described procedures.

Annotated activities:
1. activity of Slc18a3 [cell fractionation, pharmacological assay, radioisotope assay: PMID 4075114]
   part of: neurotransmitter loading into synaptic vesicle (occurs in cholinergic synapse (part of forebrain)) [PMID 4075114]

Gene products: Slc18a3